TRAV8-4: pathway-derived functional interactions
Reactome functional interaction network. Organism: Homo sapiens.

- TRAV8-4 acts on [catalysis, same complex, shared input] ZAP70.
- TRAV8-4 acts on [catalysis] GRAP2, LAT, LCP2, PLCG1, PRKCQ.
- TRAV8-4 acts on and is acted on by [catalysis, same complex, shared input] CD247, CD3D, CD3E, CD3G, CD4, HLA-DPA1, HLA-DPB1, HLA-DQA1, HLA-DQA2, HLA-DQB1, HLA-DQB2, HLA-DRA, HLA-DRB1, HLA-DRB3, HLA-DRB4, HLA-DRB5, LCK, TRBC1, TRBV12-3, TRBV7-9.
- TRAV8-4 acts on and is acted on by [catalysis, shared input] TRAC, TRAV19, TRAV29DV5.
- TRAV8-4 is acted on by [catalysis] CD274, CSK, PAG1, PDCD1, PDCD1LG2, PTPN11, PTPN22, PTPN6.
- TRAV8-4 is functionally linked, without direction, to [catalysis, inhibition] PTPRC, PTPRJ.
- TRAV8-4 is functionally linked, without direction, to [same complex, shared input] B2M, CD1A, CD1B, CD1C, CD1D, HLA-A, HLA-B, HLA-C, HLA-E, HLA-F, HLA-G, HLA-H.
- TRAV8-4 is functionally linked, without direction, to [same complex] CD8A, CD8B.
- TRAV8-4 is inhibited by (-) [inhibition] CD101.